MNXR162144: Phospholipase D (14:0/18:1(9Z)) (phosphatidylcholine)

Reaction: 1-tetradecanoyl-2-9-octadecenoyl-sn-glycerol-3-phosphate (MNXM1093517) + choline (MNXM90) = Phosphatidylcholine(14:0/18:1(9Z)) (MNXM1093706) + H2O (WATER)
Not balanced or not checked.
Compounds:
- 1-tetradecanoyl-2-9-octadecenoyl-sn-glycerol-3-phosphate (MNXM1093517; biggM:pa1401819Z)
- choline (MNXM90; chebi:15354), C5H14NO, charge 1, SMILES C[N+](C)(C)CCO
- Phosphatidylcholine(14:0/18:1(9Z)) (MNXM1093706; biggM:pc1401819Z)
- H2O (WATER; mnx:WATER), H2O, charge 0, SMILES [H]O[H]

The same reaction in each source database:
- BiGG PLDPC_MYRS_OLE_c (Phospholipase D (14:0/18:1(9Z)) (phosphatidylcholine)): Choline C5H14NO + H+ + 1-tetradecanoyl-2-9-octadecenoyl-sn-glycerol-3-phosphate = H2O H2O + Phosphatidylcholine(14:0/18:1(9Z))
